Regulated entity: HPSE
Type: protein
Organism: Homo sapiens
Identifier: Q9Y251
Protein name: Heparanase

Curated causal relations that act on it:
EGR1 (Early growth response protein 1) increases the expression of HPSE by transcriptional regulation.
  Evidence (PMID 16007175; Homo sapiens, J-82 cell, T-24 cell): Promoter CpG hypomethylation and transcription factor EGR1 hyperactivate heparanase expression in bladder cancer.